hexa-methyl triacontanoic acid (C30:0, plus 6 methyl branches) (cpd15958) in ModelSEED biochemistry

formula C36H71O2, charge -1, mass 535.0

BiGG hmtria

Formed in:
- 2 NADPH + 3 H+ + D-methylmalonyl-CoA + penta-methyl octacosanoate <=> H2O + 2 NADP + CoA + CO2 + hexa-methyl triacontanoic acid (C30:0, plus 6 methyl branches) (rxn10733)
Consumed in:
- 2 NADPH + 3 H+ + D-methylmalonyl-CoA + hexa-methyl triacontanoic acid (C30:0, plus 6 methyl branches) <=> H2O + 2 NADP + CoA + CO2 + hepta-methyl dotriacontanoic acid (7 methyl branches) (rxn10731)